Methiocarb: biotransformation pathway (enviPath, EAWAG-SOIL)

The aerobic route and rate of degradation of phenyl-1-14C methiocarb under dark conditions was investigated in two laboratory studies. The first study used four German soils: a sandy loam, a silt loam soil, a silt soil and a loamy sand. The total recovery of radioactivity ranged from 92.6 to 102.0 % of the amount applied. CO2 was produced at up to a maximum of 50.2% AR at 60 days. Unextracted radioactivity reached a maximum of 57.8% AR at 60 days. The following compounds were identified as major metabolites (i.e.> 10% AR): methiocarb sulphoxide (M01, max 58.8%), methiocarb sulphoxide phenol (M04, max 35.8%), methiocarb sulfone phenol (M05, max 19.8%) and methiocarb methoxy sulfone (M10, max 13.2%). Two minor degradation products were observed during the course of the study. One of these metabolites was identified as methiocarb sulfone (M02) amounting to a maximum value of 2 % of the applied radioactivity (BBA 2.2, day 17). The second minor metabolite observed in a maximum amount of 6.6 % (Laacher Hof AXXa, day 45) and being less than 5 % in all other soils was not identified. The second study used a sandy loam soil from ‘Howe’ (Indiana, USA) and was conducted under aerobic and anaerobic conditions. Under aerobic conditions, total recovery of radioactivity was in the range 100 - –101 %AR. CO2 accounted for 30% AR at 217 days. Unextracted radioactivity reached 43 %AR at 217 days. The major metabolites observed in the study were methiocarb sulphoxide (M01) (max. 30 % at day 29) and methiocarb sulphoxide phenol (M04) (max. 18 % at day 64). The active substance degraded to 3 %AR by 217 DAT. A metabolite identified as methiocarb methoxy sulfone (M10) reached a maximum of 8 %AR at the end of the study (217 days) and had been increasing prior to this point.